SRARP: pathway-derived functional interactions
Reactome functional interaction network. Organism: Homo sapiens.

SRARP is acted on by [expression control] FOXA1.